Pathway: glycosylphosphatidylinositol-anchor biosynthesis
Organism: Macaca fascicularis (Crab-eating macaque) (Cynomolgus monkey)

Class: Glycolipid biosynthesis

Member: GPI alpha-1,4-mannosyltransferase I, catalytic subunit, gene PIGM, UniProt Q4R4E1, EC 2.4.1.-
  a 2-acyl-6-alpha-D-glucosaminyl-1-(1-radyl,2-acyl-sn-glycero-3-phospho)-1D-myo-inositol + a di-trans,poly-cis-dolichyl beta-D-mannosyl phosphate => a 2-acyl-6-(alpha-D-mannosyl-(1->4)-alpha-D-glucosaminyl)-1-(1-radyl,2-acyl-sn-glycero-3-phospho)-1D-myo-inositol + a di-trans,poly-cis-dolichyl phosphate + H(+) [RHEA:60500]
  Location: Endoplasmic reticulum membrane; Multi-pass membrane protein
  Evidence for the pathway: by similarity
